Organism: Herminiimonas arsenicoxydans

Sub-pathway: protein N(6)-(lipoyl)lysine from octanoyl-[acyl-carrier-protein]
Step 1 of 2: Octanoyltransferase, gene lipB (HEAR3002), UniProt A4G9C5, EC 2.3.1.181
  octanoyl-[ACP] + L-lysyl-[protein] = N(6)-octanoyl-L-lysyl-[protein] + holo-[ACP] + H(+) [RHEA:17665]
  Location: Cytoplasm
  Function: Catalyzes the transfer of endogenously produced octanoic acid from octanoyl-acyl-carrier-protein onto the lipoyl domains of lipoate-dependent enzymes. Lipoyl-ACP can also act as a substrate although octanoyl-ACP is likely to be the physiological substrate.
  Evidence for the pathway: by sequence model
Step 2 of 2: Lipoyl synthase, gene lipA (HEAR3003), UniProt A4G9C6, EC 2.8.1.8
  [[Fe-S] cluster scaffold protein carrying a second [4Fe-4S](2+) cluster] + N(6)-octanoyl-L-lysyl-[protein] + 2 oxidized [2Fe-2S]-[ferredoxin] + 2 S-adenosyl-L-methionine + 4 H(+) = [[Fe-S] cluster scaffold protein] + N(6)-[(R)-dihydrolipoyl]-L-lysyl-[protein] + 4 Fe(3+) + 2 hydrogen sulfide + 2 5'-deoxyadenosine + 2 L-methionine + 2 reduced [2Fe-2S]-[ferredoxin] [RHEA:16585]
  Cofactors: [4Fe-4S] cluster
  Location: Cytoplasm
  Evidence for the pathway: by sequence model

Pathway: protein lipoylation via endogenous pathway (protein modification) in Herminiimonas arsenicoxydans.
